Reaction: H+ + NADPH + O2 + beta-Naphthol <-> H2O + NADP+ + Naphthalene-1,2-diol (SABIO-RK)